apigenin 7-O-beta-D-glucoside + H2O = apigenin + beta-D-glucose
Rhea reaction RHEA:69679

Left side:
- apigenin 7-O-beta-D-glucoside [apigenin 7-O-β-D-glucoside(1−)]: CHEBI:77722; formula C21H19O10, charge -1; SMILES O=c1cc(-c2ccc(O)cc2)oc2cc(O[C@@H]3O[C@H](CO)[C@@H](O)[C@H](O)[C@H]3O)cc([O-])c12
- H2O [water]: CHEBI:15377; formula H2O, charge 0; SMILES O
Right side:
- apigenin [apigenin-7-olate]: CHEBI:58470; formula C15H9O5, charge -1; SMILES O=c1cc(-c2ccc(O)cc2)oc2cc([O-])cc(O)c12
- beta-D-glucose [β-D-glucose]: CHEBI:15903; formula C6H12O6, charge 0; SMILES OC[C@H]1O[C@@H](O)[C@H](O)[C@@H](O)[C@@H]1O
Reaction SMILES (left to right): O=C1C=C(C2=CC=C(O)C=C2)OC2=C1C([O-])=CC(O[C@@H]1O[C@H](CO)[C@@H](O)[C@H](O)[C@H]1O)=C2.[H]O[H]>>O=C1C=C(C2=CC=C(O)C=C2)OC2=C1C(O)=CC([O-])=C2.OC[C@H]1O[C@@H](O)[C@H](O)[C@@H](O)[C@@H]1O
Status: approved, chemically balanced.
Cross-references: MetaCyc RXN-22893
Comment: Published in: "The configurations at the anomeric carbon of the reaction products of some digestive carbohydrases." Semenza, G., Curtius, H.-C., Raunhardt, O. & Muller, M. (1969) Carbohydr. Res.10, 417-428.

Enzymes curated in Swiss-Prot (4 proteins, 4 organisms):
- Ovis aries (Sheep): LCT, Lactase/phlorizin hydrolase (W5PLZ6; physiological direction left-to-right; experimental; PMID:12594539)
- Homo sapiens (Human): LCT, Lactase/phlorizin hydrolase (P09848; physiological direction left-to-right; by similarity)
- Oryctolagus cuniculus (Rabbit): LCT, Lactase/phlorizin hydrolase (P09849; physiological direction left-to-right; by similarity)
- Rattus norvegicus (Rat): Lct, Lactase/phlorizin hydrolase (Q02401; physiological direction left-to-right; by similarity)

Literature: PMID:11106409, PMID:12594539
